Redox RedoxMetabolism in Plasmodium falciparum
Subsystem of Plata2010_P_falciparum_iTH366 (BioModels MODEL1007060000), a genome-scale metabolic model of Plasmodium falciparum. It holds 15 reactions and 17 genes.

- ATP_C10H12N5O13P3 + L Cysteine + L Glutamate → ADP_C10H12N5O10P2 + gamma L Glutamyl L cysteine + H_H + Phosphate_HO4P in the cytosol. Glutamate-cysteine_ligase (EC 6.3.2.2), encoded by PFI0925w.
- ADP_C10H12N5O10P2 + Reduced thioredoxin → dADP_C10H12N5O9P2 + H2O_H2O + Oxidized thioredoxin in the cytosol. ribonucleoside-diphosphate_reductase (EC 1.17.4.1), encoded by (PF10_0154) or (PF14_0053) or (PF14_0352).
- H_H + Nicotinamide adenine dinucleotide phosphate reduced + Oxidized thioredoxin → Nicotinamide adenine dinucleotide phosphate + Reduced thioredoxin in the cytosol. thioredoxin-disulfide_reductase (EC 1.8.1.9), encoded by PFI1170c.
- GDP_C10H12N5O11P2 + Reduced thioredoxin → dGDP_C10H12N5O10P2 + H2O_H2O + Oxidized thioredoxin in the cytosol. ribonucleoside-diphosphate_reductase (EC 1.17.4.1), encoded by (PF10_0154) or (PF14_0053) or (PF14_0352).
- CDP_C9H12N3O11P2 + Reduced thioredoxin → dCDP_C9H12N3O10P2 + H2O_H2O + Oxidized thioredoxin in the cytosol. ribonucleoside-diphosphate_reductase (EC 1.17.4.1), encoded by (PF10_0154) or (PF14_0053) or (PF14_0352).
- Reduced thioredoxin + UDP_C9H11N2O12P2 → dUDP_C9H11N2O11P2 + H2O_H2O + Oxidized thioredoxin in the cytosol. ribonucleoside-diphosphate_reductase (EC 1.17.4.1), encoded by (PF10_0154) or (PF14_0053) or (PF14_0352).
- ATP_C10H12N5O13P3 + gamma L Glutamyl L cysteine + Glycine_C2H5NO2 → ADP_C10H12N5O10P2 + Reduced glutathione + H_H + Phosphate_HO4P in the cytosol. Glutathione_synthase (EC 6.3.2.3), encoded by PFE0605c.
- protein disulfide isomerase II oxidized + 2 Reduced glutathione → protein disulfide isomerase II reduced + Oxidized glutathione in the cytosol. Protein_disulfide-isomerase (EC 5.3.4.1), encoded by (MAL8P1_17) or (PF11_0352) or (PF13_0272) or (PF14_0694) or (PFI0950w).
- periplasmic disulfide isomerasethiol disulphide oxidase oxidized + 2 Reduced glutathione → periplasmic disulfide isomerasethiol disulphide oxidase reduced + Oxidized glutathione in the cytosol. Protein_disulfide-isomerase (EC 5.3.4.1), encoded by (MAL8P1_17) or (PF11_0352) or (PF13_0272) or (PF14_0694) or (PFI0950w).
- 2 H_H + 2 Superoxide anion → Hydrogen peroxide + O2_O2 in the cytosol. superoxide_dismutase (EC 1.15.1.1), encoded by (PF08_0071) or (PFF1130c).
- Hydrogen peroxide + Reduced thioredoxin → 2 H2O_H2O + Oxidized thioredoxin in the mitochondria. peroxiredoxin (EC 1.11.1.15), encoded by (PF14_0368) or (PFL0725w).
- 2 Reduced glutathione + Hydrogen peroxide ⇌ Oxidized glutathione + 2 H2O_H2O in the mitochondria. glutathione_peroxidase (EC 1.11.1.9), encoded by PFL0595c.
- Oxidized glutathione + H_H + Nicotinamide adenine dinucleotide phosphate reduced ⇌ 2 Reduced glutathione + Nicotinamide adenine dinucleotide phosphate in the mitochondria. glutathione-disulfide_reductase (EC 1.8.1.7), encoded by PF14_0192.
- 2 H_H + 2 Superoxide anion → Hydrogen peroxide + O2_O2 in the mitochondria. superoxide_dismutase (EC 1.15.1.1), encoded by (PF08_0071) or (PFF1130c).
- Ubiquinone 8 [cytosol] + periplasmic protein disulfide isomerase I reduced [extraorganism] → Ubiquinol 8 [cytosol] + periplasmic protein disulfide isomerase I oxidized [extraorganism]. Protein_disulfide-isomerase (EC 5.3.4.1), encoded by (MAL8P1_17) or (PF11_0352) or (PF13_0272) or (PF14_0694) or (PFI0950w).

Genes: PFI0925w, PF10_0154, PF14_0053, PF14_0352, PF14_0192, PFL0595c, PF14_0368, PFL0725w, PF08_0071, PFF1130c, PFE0605c, PFI1170c, MAL8P1_17, PF11_0352, PF13_0272, PF14_0694, PFI0950w